Reaction: (-)-medicarpin + H2O = (3R,4R)-7,2'-dihydroxy-4'-methoxyisoflavanol
Mass and charge balanced.
Compounds:
- (-)-medicarpin (MNXM731364; chebi:100), C16H14O4, charge 0, SMILES COC1=CC=C2C(=C1)O[C@H]1C3=C(C=C(O)C=C3)OC[C@@H]21
- H2O (WATER; mnx:WATER), H2O, charge 0, SMILES [H]O[H]
- (3R,4R)-7,2'-dihydroxy-4'-methoxyisoflavanol (MNXM739657; chebi:72646), C16H16O5, charge 0, SMILES COC1=CC(O)=C([C@@H]2COC3=CC(O)=CC=C3[C@@H]2O)C=C1

The same reaction in each source database:
- KEGG: 7,2'-Dihydroxy-4'-methoxy-isoflavanol <=> Medicarpin + H2O
- MetaCyc: (3R,4R)-7,2'-dihydroxy-4'-methoxyisoflavanol => (-)-medicarpin + H2O
- Rhea: (3R,4R)-7,2'-dihydroxy-4'-methoxyisoflavanol = (-)-medicarpin + H2O
- ModelSEED: DMI = H2O + (-)-Medicarpin

Names: 4'-methoxyisoflavan-2',4,7-triol hydro-lyase [(-)-medicarpin-forming]; R07738; RXN-3602.c; pterocarpan synthase
EC numbers: 4.2.1.139 (pterocarpan synthase)
Source identifiers: KEGG R07738, MetaCyc RXN-3602, Rhea 35811, ModelSEED rxn07552, ModelSEED rxn23870
MetaNetX MNXR140750
